# transmembrane protease serine 5
KEGG ortholog K09636
Symbol: TMPRSS5
EC: 3.4.21.-

## Functional classification
* KEGG Orthology (KO) > Brite Hierarchies > Protein families: metabolism > Peptidases and inhibitors
* Peptidases and inhibitors > Serine peptidases > Family S1: chymotrypsin family

## Genes in model organisms
* Homo sapiens (human): TMPRSS5
* Mus musculus (house mouse): Tmprss5
* Rattus norvegicus (rat): Tmprss5
* Danio rerio (zebrafish): tmprss5

## References
* Guipponi M et al. An integrated genetic and functional analysis of the role of type II transmembrane serine proteases (TMPRSSs) in hearing loss. Hum Mutat 29:130-41 (2008) doi:10.1002/humu.20617
